Alprostadil
Rattus norvegicus, Comparative Toxicogenomics Database, MeSH D000527

Alprostadil results in increased expression of protein:
- Il6 (PMID 7536779)
- Nos2 (PMID 15189274)

Alprostadil results in increased expression of mRNA:
- Nos2 (PMID 15189274)

Alprostadil results in increased expression of promoter:
- Nos2 (PMID 15565661)

Alprostadil results in decreased expression of:
- Timp1 (PMID 16859129)

Alprostadil results in decreased expression of protein:
- Tnf (PMID 7536779)

Interactions in context:
- Alprostadil inhibits the reaction [Galactosamine results in increased cleavage of and results in increased activity of CASP3 protein] (PMID 15565661)
- Dexamethasone inhibits the reaction [Alprostadil results in increased expression of IL6 protein] (PMID 7536779)
- Alprostadil inhibits the reaction [Galactosamine results in decreased expression of NFKBIA protein] (PMID 15565661)
- Enzyme Inhibitors inhibits the reaction [Alprostadil inhibits the reaction [Galactosamine results in decreased expression of NFKBIA protein]] (PMID 15565661)
- Alprostadil inhibits the reaction [Galactosamine results in increased expression of NOS2 mRNA] (PMID 15565661)
- Alprostadil inhibits the reaction [Galactosamine results in increased expression of NOS2 promoter] (PMID 15565661)
- Alprostadil inhibits the reaction [Galactosamine results in increased expression of NOS2 protein] (PMID 15565661)
- Enzyme Inhibitors inhibits the reaction [Alprostadil inhibits the reaction [Galactosamine results in increased expression of NOS2 protein]] (PMID 15565661)
- Galactosamine promotes the reaction [Alprostadil results in increased expression of NOS2 protein] (PMID 15189274)
- Alprostadil results in increased localization of and results in increased activity of RELA protein (PMID 15189274)
- Alprostadil promotes the reaction [Galactosamine results in increased expression of TNF protein] (PMID 10221824)

Effects on cell and tissue processes:
- Alprostadil inhibits the reaction [Galactosamine results in increased apoptotic DNA fragmentation], in Liver (PMID 10221824)
- Alprostadil results in decreased apoptotic DNA fragmentation, in Spinal Cord, Neurons (PMID 9294966)
- Alprostadil inhibits the reaction [Galactosamine results in increased apoptotic process], in Hepatocytes, Cells, Cultured (PMID 15189274, 15565661, 15610455)
- Alprostadil inhibits the reaction [Galactosamine results in increased apoptotic process], in Liver (PMID 10221824)
- Alprostadil results in decreased apoptotic process, in Spinal Cord, Neurons (PMID 9294966)
- Alprostadil results in decreased cell chemotaxis, in Blood, Neutrophils (PMID 159314)
- Alprostadil inhibits the reaction [Glucagon results in increased glycogen catabolic process], in Hepatocytes (PMID 6585308)
- Alprostadil inhibits the reaction [ADA results in increased lipid catabolic process], in Adipocytes (PMID 7910434)
- Alprostadil results in decreased lipid catabolic process, in Adipocytes (PMID 2822560)
- Alprostadil inhibits the reaction [Dinoprostone results in increased positive regulation of vasoconstriction], in Liver (PMID 15278496)
- Alprostadil inhibits the reaction [Prostaglandin D2 results in increased positive regulation of vasoconstriction], in Liver (PMID 15278496)
- Alprostadil inhibits the reaction [Tetradecanoylphorbol Acetate results in increased positive regulation of vasoconstriction], in Liver (PMID 15278496)
- [Meloxicam affects prostaglandin metabolic process] which results in decreased abundance of Alprostadil, in Testis (PMID 25034942)
- Alprostadil results in decreased regulation of blood pressure, in Cardiovascular System (PMID 1183588)
- Alprostadil affects the reaction [Potassium results in increased vasoconstriction], in Lung (PMID 10194035)
- Alprostadil results in decreased vasoconstriction, in Pulmonary Artery (PMID 10194037)
- Potassium inhibits the reaction [Alprostadil results in decreased vasoconstriction], in Pulmonary Artery (PMID 10194037)
